Compound: Acremoauxin A
KEGG compound C08468
Also called: 2-(3-Indolyl)propanoylmannitol

Properties:
  Formula: C16H21NO6
  Exact mass: 323.1369
  Mol weight: 323.34

Cross-references:
  CAS: 125537-93-1
  PubChem: 10661
  ChEBI: 2431
  KNApSAcK: C00001524
  J-GLOBAL: J365.880E
